Organism: Pseudomonas aeruginosa PAO1
Source: PAMDB

## Proteins
Ubiquinone/menaquinone biosynthesis methyltransferase ubiE (ubiE, PA5063)

## Metabolites
Hydrogen; Coenzyme A; Carbon dioxide; Oxoglutaric acid; Water; Pyruvic acid; Pyrophosphate; Adenosine monophosphate; Hydrogen Ion; Adenosine triphosphate; S-Adenosylhomocysteine; Chorismate; Octaprenyl diphosphate; S-Adenosylmethionine

Pathway: Menaquinol biosythesis